One subsystem of iECSF_1327, a genome-scale metabolic model of Escherichia coli SE15: 246 reactions and 24 genes (part 2 of 2).

reaction | equation | compartment | EC | gene rule | PMID
2-acyl-glycerophospho-glycerol acyltransferase (n-C18:1) | 2-Acyl-sn-glycero-3-phosphoglycerol (n-C18:1) + ATP + Octadecenoate (n-C18:1) -> AMP + Phosphatidylglycerol (dioctadec-11-enoyl, n-C18:1) + Diphosphate | cytosol | - | ECSF_2651 | -
Aldose reductase (acetol) | Acetol cytosol + H+ + NADH -> (R)-Propane-1,2-diol + NAD+ | cytosol | - | ECSF_3807 | -
Glycerophosphodiester phosphodiesterase (Glycerophosphocholine) | Sn-Glycero-3-phosphocholine + H2O -> Choline + Glycerol 3-phosphate + H+ | cytosol | 3.1.4.46, 3.1.4.2 | ECSF_3266 | -
Glycerophosphodiester phosphodiesterase (Glycerophosphocholine) | Sn-Glycero-3-phosphocholine + H2O -> Choline + Glycerol 3-phosphate + H+ | periplasm | 3.1.4.46, 3.1.4.2 | ECSF_2119 | -
Glycerophosphodiester phosphodiesterase (Glycerophosphoserine) | Glycerophosphoserine + H2O -> Glycerol 3-phosphate + H+ + L-Serine | cytosol | 3.1.4.46 | ECSF_3266 | -
Glycerophosphodiester phosphodiesterase (Glycerophosphoserine) | Glycerophosphoserine + H2O -> Glycerol 3-phosphate + H+ + L-Serine | periplasm | 3.1.4.46 | ECSF_2119 | -
Glycerophosphodiester phosphodiesterase (Glycerophosphoinositol) | Sn-Glycero-3-phospho-1-inositol + H2O -> Glycerol 3-phosphate + H+ + Myo-Inositol | cytosol | 3.1.4.44 | ECSF_3266 | -
Glycerophosphodiester phosphodiesterase (Glycerophosphoinositol) | Sn-Glycero-3-phospho-1-inositol + H2O -> Glycerol 3-phosphate + H+ + Myo-Inositol | periplasm | 3.1.4.44 | ECSF_2119 | -
Lysophospholipase L2 (2-acylglycerophosphotidate, n-C12:0) | 2-dodecanoyl-sn-glycerol 3-phosphate + H2O -> Dodecanoate (n-C12:0) + Glycerol 3-phosphate + 2 H+ | cytosol | 3.1.1.5 | ECSF_3665 | -
Lysophospholipase L2 (2-acylglycerophosphotidate, n-C14:0) | 2-tetradecanoyl-sn-glycerol 3-phosphate + H2O -> Glycerol 3-phosphate + 2 H+ + Tetradecanoate (n-C14:0) | cytosol | 3.1.1.5 | ECSF_3665 | -
Lysophospholipase L2 (2-acylglycerophosphotidate, n-C14:1) | 2-tetradec-7-enoyl-sn-glycerol 3-phosphate + H2O -> Glycerol 3-phosphate + 2 H+ + Tetradecenoate (n-C14:1) | cytosol | 3.1.1.5 | ECSF_3665 | -
Lysophospholipase L2 (2-acylglycerophosphotidate, n-C16:0) | 2-hexadecanoyl-sn-glycerol 3-phosphate + H2O -> Glycerol 3-phosphate + 2 H+ + Hexadecanoate (n-C16:0) | cytosol | 3.1.1.5 | ECSF_3665 | -
Lysophospholipase L2 (2-acylglycerophosphotidate, n-C16:1) | 2-hexadec-9-enoyl-sn-glycerol 3-phosphate + H2O -> Glycerol 3-phosphate + 2 H+ + Hexadecenoate (n-C16:1) | cytosol | - | ECSF_3665 | -
Lysophospholipase L2 (2-acylglycerophosphotidate, n-C18:0) | 2-octadecanoyl-sn-glycerol 3-phosphate + H2O -> Glycerol 3-phosphate + 2 H+ + Octadecanoate (n-C18:0) | cytosol | 3.1.1.5 | ECSF_3665 | -
Lysophospholipase L2 (2-acylglycerophosphotidate, n-C18:1) | 2-octadec-11-enoyl-sn-glycerol 3-phosphate + H2O -> Glycerol 3-phosphate + 2 H+ + Octadecenoate (n-C18:1) | cytosol | - | ECSF_3665 | -
Lysophospholipase L2 (2-acylglycerophosphoethanolamine, n-C12:0) | 2-Acyl-sn-glycero-3-phosphoethanolamine (n-C12:0) + H2O -> Dodecanoate (n-C12:0) + Sn-Glycero-3-phosphoethanolamine + H+ | cytosol | - | ECSF_3665 | -
Lysophospholipase L2 (2-acylglycerophosphoethanolamine, n-C14:0) | 2-Acyl-sn-glycero-3-phosphoethanolamine (n-C14:0) + H2O -> Sn-Glycero-3-phosphoethanolamine + H+ + Tetradecanoate (n-C14:0) | cytosol | - | ECSF_3665 | -
Lysophospholipase L2 (2-acylglycerophosphoethanolamine, n-C14:1) | 2-Acyl-sn-glycero-3-phosphoethanolamine (n-C14:1) + H2O -> Sn-Glycero-3-phosphoethanolamine + H+ + Tetradecenoate (n-C14:1) | cytosol | - | ECSF_3665 | -
Lysophospholipase L2 (2-acylglycerophosphoethanolamine, n-C16:0) | 2-Acyl-sn-glycero-3-phosphoethanolamine (n-C16:0) + H2O -> Sn-Glycero-3-phosphoethanolamine + H+ + Hexadecanoate (n-C16:0) | cytosol | 3.1.1.5 | ECSF_3665 | -
Lysophospholipase L2 (2-acylglycerophosphoethanolamine, n-C16:1) | 2-Acyl-sn-glycero-3-phosphoethanolamine (n-C16:1) + H2O -> Sn-Glycero-3-phosphoethanolamine + H+ + Hexadecenoate (n-C16:1) | cytosol | - | ECSF_3665 | -
Lysophospholipase L2 (2-acylglycerophosphoethanolamine, n-C18:0) | 2-Acyl-sn-glycero-3-phosphoethanolamine (n-C18:0) + H2O -> Sn-Glycero-3-phosphoethanolamine + H+ + Octadecanoate (n-C18:0) | cytosol | 3.1.1.5 | ECSF_3665 | -
Lysophospholipase L2 (2-acylglycerophosphoethanolamine, n-C18:1) | 2-Acyl-sn-glycero-3-phosphoethanolamine (n-C18:1) + H2O -> Sn-Glycero-3-phosphoethanolamine + H+ + Octadecenoate (n-C18:1) | cytosol | - | ECSF_3665 | -
Lysophospholipase L2 (2-acylglycerophosphoglycerol, n-C12:0) | 2-Acyl-sn-glycero-3-phosphoglycerol (n-C12:0) + H2O -> Dodecanoate (n-C12:0) + Glycerophosphoglycerol + H+ | cytosol | - | ECSF_3665 | -
Lysophospholipase L2 (2-acylglycerophosphoglycerol, n-C14:0) | 2-Acyl-sn-glycero-3-phosphoglycerol (n-C14:0) + H2O -> Glycerophosphoglycerol + H+ + Tetradecanoate (n-C14:0) | cytosol | - | ECSF_3665 | -
Lysophospholipase L2 (2-acylglycerophosphoglycerol, n-C14:1) | 2-Acyl-sn-glycero-3-phosphoglycerol (n-C14:1) + H2O -> Glycerophosphoglycerol + H+ + Tetradecenoate (n-C14:1) | cytosol | - | ECSF_3665 | -
Lysophospholipase L2 (2-acylglycerophosphoglycerol, n-C16:0) | 2-Acyl-sn-glycero-3-phosphoglycerol (n-C16:0) + H2O -> Glycerophosphoglycerol + H+ + Hexadecanoate (n-C16:0) | cytosol | - | ECSF_3665 | -
Lysophospholipase L2 (2-acylglycerophosphoglycerol, n-C16:1) | 2-Acyl-sn-glycero-3-phosphoglycerol (n-C16:1) + H2O -> Glycerophosphoglycerol + H+ + Hexadecenoate (n-C16:1) | cytosol | - | ECSF_3665 | -
Lysophospholipase L2 (2-acylglycerophosphoglycerol, n-C18:0) | 2-Acyl-sn-glycero-3-phosphoglycerol (n-C18:0) + H2O -> Glycerophosphoglycerol + H+ + Octadecanoate (n-C18:0) | cytosol | - | ECSF_3665 | -
Lysophospholipase L2 (2-acylglycerophosphoglycerol, n-C18:1) | 2-Acyl-sn-glycero-3-phosphoglycerol (n-C18:1) + H2O -> Glycerophosphoglycerol + H+ + Octadecenoate (n-C18:1) | cytosol | - | ECSF_3665 | -
Phosphatidylglycerol phosphate phosphatase (periplasm, n-C14:1) | H2O + Phosphatidylglycerophosphate (ditetradec-7-enoyl, n-C14:1) -> Phosphatidylglycerol (ditetradec-7-enoyl, n-C14:1) + Phosphate | periplasm | - | ECSF_0378 or ECSF_1260 | -
Cardiolipin synthase (periplasmic, n-C14:1) | 2 Phosphatidylglycerol (ditetradec-7-enoyl, n-C14:1) <-> Cardiolipin (tetratetradec-7-enoyl, n-C14:1) + Glycerol | periplasm | - | ECSF_0715 or ECSF_1230 | -
Cardiolipin hydrolase (periplasm, n-C14:1) | Cardiolipin (tetratetradec-7-enoyl, n-C14:1) + H2O -> H+ + 1,2-ditetradec-7-enoyl-sn-glycerol 3-phosphate + Phosphatidylglycerol (ditetradec-7-enoyl, n-C14:1) | periplasm | - | - | -
Phosphatidate phosphatase (periplasmic, n-C14:1) | H2O + 1,2-ditetradec-7-enoyl-sn-glycerol 3-phosphate -> 1,2-Diacyl-sn-glycerol (ditetradec-7-enoyl, n-C14:1) + Phosphate | periplasm | - | ECSF_1260 | -
Phospholipase A1 (phosphatidate, n-C14:1) (periplasm) | H2O + 1,2-ditetradec-7-enoyl-sn-glycerol 3-phosphate -> 2-tetradec-7-enoyl-sn-glycerol 3-phosphate + Tetradecenoate (n-C14:1) | periplasm | 3.1.1.32 | ECSF_3660 | -
Phospholipase A2 (phosphatidate, n-C14:1) (periplasm) | H2O + 1,2-ditetradec-7-enoyl-sn-glycerol 3-phosphate -> 1-tetradec-7-enoyl-sn-glycerol 3-phosphate + H+ + Tetradecenoate (n-C14:1) | periplasm | 3.1.1.4 | ECSF_3660 | -
Lysophospholipase L1 (2-acylglycerophosphotidate, n-C14:1) (periplasm) | 1-tetradec-7-enoyl-sn-glycerol 3-phosphate + H2O -> Glycerol 3-phosphate + H+ + Tetradecenoate (n-C14:1) | periplasm | 3.1.1.5 | ECSF_0459 | -
Phospholipase A2 (phosphatidylglycerol, n-C14:1) (periplasm) | H2O + Phosphatidylglycerol (ditetradec-7-enoyl, n-C14:1) -> 1-Acyl-sn-glycero-3-phosphoglycerol (n-C14:1) + H+ + Tetradecenoate (n-C14:1) | periplasm | - | ECSF_3660 | -
Lysophospholipase L1 (2-acylglycerophosphoglycerol, n-C14:1) (periplasm) | 1-Acyl-sn-glycero-3-phosphoglycerol (n-C14:1) + H2O -> Glycerophosphoglycerol + H+ + Tetradecenoate (n-C14:1) | periplasm | - | ECSF_0459 | -
Glycerophosphodiester phosphodiesterase (Glycerophosphoglycerol) | Glycerophosphoglycerol + H2O -> Glycerol 3-phosphate + Glycerol + H+ | periplasm | 3.1.4.46 | ECSF_2119 | -
Cardiolipin synthase (periplasmic, n-C12:0) | 2 Phosphatidylglycerol (didodecanoyl, n-C12:0) <-> Cardiolipin (tetradodecanoyl, n-C12:0) + Glycerol | periplasm | - | ECSF_0715 or ECSF_1230 | -
Cardiolipin hydrolase (periplasm, n-C12:0) | Cardiolipin (tetradodecanoyl, n-C12:0) + H2O -> H+ + 1,2-didodecanoyl-sn-glycerol 3-phosphate + Phosphatidylglycerol (didodecanoyl, n-C12:0) | periplasm | - | - | -
Phospholipase A1 (phosphatidate, n-C12:0) (periplasm) | H2O + 1,2-didodecanoyl-sn-glycerol 3-phosphate -> 2-dodecanoyl-sn-glycerol 3-phosphate + Dodecanoate (n-C12:0) | periplasm | 3.1.1.32 | ECSF_3660 | -
Phospholipase A2 (phosphatidate, n-C12:0) (periplasm) | H2O + 1,2-didodecanoyl-sn-glycerol 3-phosphate -> 1-dodecanoyl-sn-glycerol 3-phosphate + Dodecanoate (n-C12:0) + H+ | periplasm | 3.1.1.4 | ECSF_3660 | -
Lysophospholipase L1 (2-acylglycerophosphotidate, n-C12:0) (periplasm) | 1-dodecanoyl-sn-glycerol 3-phosphate + H2O -> Dodecanoate (n-C12:0) + Glycerol 3-phosphate + H+ | periplasm | 3.1.1.5 | ECSF_0459 | -
Phosphatidate phosphatase (periplasmic, n-C12:0) | H2O + 1,2-didodecanoyl-sn-glycerol 3-phosphate -> 1,2-Diacyl-sn-glycerol (didodecanoyl, n-C12:0) + Phosphate | periplasm | - | ECSF_1260 | -
Phospholipase A2 (phosphatidylglycerol, n-C12:0) (periplasm) | H2O + Phosphatidylglycerol (didodecanoyl, n-C12:0) -> 1-Acyl-sn-glycero-3-phosphoglycerol (n-C12:0) + Dodecanoate (n-C12:0) + H+ | periplasm | - | ECSF_3660 | -
Lysophospholipase L1 (2-acylglycerophosphoglycerol, n-C12:0) (periplasm) | 1-Acyl-sn-glycero-3-phosphoglycerol (n-C12:0) + H2O -> Dodecanoate (n-C12:0) + Glycerophosphoglycerol + H+ | periplasm | - | ECSF_0459 | -
Phospholipase A1 (phosphatidylglycerol, n-C12:0) (periplasm) | H2O + Phosphatidylglycerol (didodecanoyl, n-C12:0) -> 2-Acyl-sn-glycero-3-phosphoglycerol (n-C12:0) + Dodecanoate (n-C12:0) + H+ | periplasm | - | ECSF_3660 | -
Cardiolipin synthase (periplasmic, n-C14:0) | 2 Phosphatidylglycerol (ditetradecanoyl, n-C14:0) <-> Cardiolipin (tetratetradecanoyl, n-C14:0) + Glycerol | periplasm | - | ECSF_1230 or ECSF_0715 | -
Cardiolipin hydrolase (periplasm, n-C14:0) | Cardiolipin (tetratetradecanoyl, n-C14:0) + H2O -> H+ + 1,2-ditetradecanoyl-sn-glycerol 3-phosphate + Phosphatidylglycerol (ditetradecanoyl, n-C14:0) | periplasm | - | - | -
Phospholipase A1 (phosphatidate, n-C14:0) (periplasm) | H2O + 1,2-ditetradecanoyl-sn-glycerol 3-phosphate -> 2-tetradecanoyl-sn-glycerol 3-phosphate + Tetradecanoate (n-C14:0) | periplasm | 3.1.1.32 | ECSF_3660 | -
Phospholipase A2 (phosphatidate, n-C14:0) (periplasm) | H2O + 1,2-ditetradecanoyl-sn-glycerol 3-phosphate -> 1-tetradecanoyl-sn-glycerol 3-phosphate + H+ + Tetradecanoate (n-C14:0) | periplasm | 3.1.1.4 | ECSF_3660 | -
Lysophospholipase L1 (2-acylglycerophosphotidate, n-C14:0) (periplasm) | 1-tetradecanoyl-sn-glycerol 3-phosphate + H2O -> Glycerol 3-phosphate + H+ + Tetradecanoate (n-C14:0) | periplasm | 3.1.1.5 | ECSF_0459 | -
Phosphatidate phosphatase (periplasmic, n-C14:0) | H2O + 1,2-ditetradecanoyl-sn-glycerol 3-phosphate -> 1,2-Diacyl-sn-glycerol (ditetradecanoyl, n-C14:0) + Phosphate | periplasm | - | ECSF_1260 | -
Phospholipase A2 (phosphatidylglycerol, n-C14:0) (periplasm) | H2O + Phosphatidylglycerol (ditetradecanoyl, n-C14:0) -> 1-Acyl-sn-glycero-3-phosphoglycerol (n-C14:0) + H+ + Tetradecanoate (n-C14:0) | periplasm | - | ECSF_3660 | -
Lysophospholipase L1 (2-acylglycerophosphoglycerol, n-C14:0) (periplasm) | 1-Acyl-sn-glycero-3-phosphoglycerol (n-C14:0) + H2O -> Glycerophosphoglycerol + H+ + Tetradecanoate (n-C14:0) | periplasm | - | ECSF_0459 | -
Phospholipase A1 (phosphatidylglycerol, n-C14:0) (periplasm) | H2O + Phosphatidylglycerol (ditetradecanoyl, n-C14:0) -> 2-Acyl-sn-glycero-3-phosphoglycerol (n-C14:0) + H+ + Tetradecanoate (n-C14:0) | periplasm | - | ECSF_3660 | -
Cardiolipin synthase (periplasmic, n-C16:0) | 2 Phosphatidylglycerol (dihexadecanoyl, n-C16:0) <-> Cardiolipin (tetrahexadecanoyl, n-C16:0) + Glycerol | periplasm | - | ECSF_0715 or ECSF_1230 | -
Cardiolipin hydrolase (periplasm, n-C16:0) | Cardiolipin (tetrahexadecanoyl, n-C16:0) + H2O -> H+ + 1,2-dihexadecanoyl-sn-glycerol 3-phosphate + Phosphatidylglycerol (dihexadecanoyl, n-C16:0) | periplasm | - | - | -
Phosphatidate phosphatase (periplasmic, n-C16:0) | H2O + 1,2-dihexadecanoyl-sn-glycerol 3-phosphate -> 1,2-Diacyl-sn-glycerol (dihexadecanoyl, n-C16:0) + Phosphate | periplasm | 3.1.3.4 | ECSF_1260 | -
Phospholipase A1 (phosphatidate, n-C16:0) (periplasm) | H2O + 1,2-dihexadecanoyl-sn-glycerol 3-phosphate -> 2-hexadecanoyl-sn-glycerol 3-phosphate + Hexadecanoate (n-C16:0) | periplasm | 3.1.1.32 | ECSF_3660 | -
Phospholipase A2 (phosphatidate, n-C16:0) (periplasm) | H2O + 1,2-dihexadecanoyl-sn-glycerol 3-phosphate -> 1-hexadecanoyl-sn-glycerol 3-phosphate + H+ + Hexadecanoate (n-C16:0) | periplasm | 3.1.1.4 | ECSF_3660 | -
Lysophospholipase L1 (2-acylglycerophosphotidate, n-C16:0) (periplasm) | 1-hexadecanoyl-sn-glycerol 3-phosphate + H2O -> Glycerol 3-phosphate + H+ + Hexadecanoate (n-C16:0) | periplasm | 3.1.1.5 | ECSF_0459 | -
Phospholipase A2 (phosphatidylglycerol, n-C16:0) (periplasm) | H2O + Phosphatidylglycerol (dihexadecanoyl, n-C16:0) -> 1-Acyl-sn-glycero-3-phosphoglycerol (n-C16:0) + H+ + Hexadecanoate (n-C16:0) | periplasm | - | ECSF_3660 | -
Lysophospholipase L1 (2-acylglycerophosphoglycerol, n-C16:0) (periplasm) | 1-Acyl-sn-glycero-3-phosphoglycerol (n-C16:0) + H2O -> Glycerophosphoglycerol + H+ + Hexadecanoate (n-C16:0) | periplasm | - | ECSF_0459 | -
Phospholipase A1 (phosphatidylglycerol, n-C16:0) (periplasm) | H2O + Phosphatidylglycerol (dihexadecanoyl, n-C16:0) -> 2-Acyl-sn-glycero-3-phosphoglycerol (n-C16:0) + H+ + Hexadecanoate (n-C16:0) | periplasm | - | ECSF_3660 | -
Cardiolipin synthase (periplasmic, n-C16:1) | 2 Phosphatidylglycerol (dihexadec-9-enoyl, n-C16:1) <-> Cardiolipin (tetrahexadec-9-enoyl, n-C16:1) + Glycerol | periplasm | - | ECSF_1230 or ECSF_0715 | -
Cardiolipin hydrolase (periplasm, n-C16:1) | Cardiolipin (tetrahexadec-9-enoyl, n-C16:1) + H2O -> H+ + 1,2-dihexadec-9-enoyl-sn-glycerol 3-phosphate + Phosphatidylglycerol (dihexadec-9-enoyl, n-C16:1) | periplasm | - | - | -
Phosphatidate phosphatase (periplasmic, n-C16:1) | H2O + 1,2-dihexadec-9-enoyl-sn-glycerol 3-phosphate -> 1,2-Diacyl-sn-glycerol (dihexadec-9-enoyl, n-C16:1) + Phosphate | periplasm | - | ECSF_1260 | -
Phospholipase A1 (phosphatidate, n-C16:1) (periplasm) | H2O + 1,2-dihexadec-9-enoyl-sn-glycerol 3-phosphate -> 2-hexadec-9-enoyl-sn-glycerol 3-phosphate + Hexadecenoate (n-C16:1) | periplasm | - | ECSF_3660 | -
Phospholipase A2 (phosphatidate, n-C16:1) (periplasm) | H2O + 1,2-dihexadec-9-enoyl-sn-glycerol 3-phosphate -> 1-hexadec-9-enoyl-sn-glycerol 3-phosphate + H+ + Hexadecenoate (n-C16:1) | periplasm | - | ECSF_3660 | -
Lysophospholipase L1 (2-acylglycerophosphotidate, n-C16:1) (periplasm) | 1-hexadec-9-enoyl-sn-glycerol 3-phosphate + H2O -> Glycerol 3-phosphate + H+ + Hexadecenoate (n-C16:1) | periplasm | - | ECSF_0459 | -
Phospholipase A2 (phosphatidylglycerol, n-C16:1) (periplasm) | H2O + Phosphatidylglycerol (dihexadec-9-enoyl, n-C16:1) -> 1-Acyl-sn-glycero-3-phosphoglycerol (n-C16:1) + H+ + Hexadecenoate (n-C16:1) | periplasm | - | ECSF_3660 | -
Lysophospholipase L1 (2-acylglycerophosphoglycerol, n-C16:1) (periplasm) | 1-Acyl-sn-glycero-3-phosphoglycerol (n-C16:1) + H2O -> Glycerophosphoglycerol + H+ + Hexadecenoate (n-C16:1) | periplasm | - | ECSF_0459 | -
Phospholipase A1 (phosphatidylglycerol, n-C16:1) (periplasm) | H2O + Phosphatidylglycerol (dihexadec-9-enoyl, n-C16:1) -> 2-Acyl-sn-glycero-3-phosphoglycerol (n-C16:1) + H+ + Hexadecenoate (n-C16:1) | periplasm | - | ECSF_3660 | -
Cardiolipin synthase (periplasmic, n-C18:0) | 2 Phosphatidylglycerol (dioctadecanoyl, n-C18:0) <-> Cardiolipin (tetraoctadecanoyl, n-C18:0) + Glycerol | periplasm | - | ECSF_0715 or ECSF_1230 | -
Cardiolipin hydrolase (periplasm, n-C18:0) | Cardiolipin (tetraoctadecanoyl, n-C18:0) + H2O -> H+ + 1,2-dioctadecanoyl-sn-glycerol 3-phosphate + Phosphatidylglycerol (dioctadecanoyl, n-C18:0) | periplasm | - | - | -
Phosphatidate phosphatase (periplasmic, n-C18:0) | H2O + 1,2-dioctadecanoyl-sn-glycerol 3-phosphate -> 1,2-Diacyl-sn-glycerol (dioctadecanoyl, n-C18:0) + Phosphate | periplasm | - | ECSF_1260 | -
Phospholipase A1 (phosphatidate, n-C18:0) (periplasm) | H2O + 1,2-dioctadecanoyl-sn-glycerol 3-phosphate -> 2-octadecanoyl-sn-glycerol 3-phosphate + Octadecanoate (n-C18:0) | periplasm | 3.1.1.32 | ECSF_3660 | -
Phospholipase A2 (phosphatidate, n-C18:0) (periplasm) | H2O + 1,2-dioctadecanoyl-sn-glycerol 3-phosphate -> 1-octadecanoyl-sn-glycerol 3-phosphate + H+ + Octadecanoate (n-C18:0) | periplasm | 3.1.1.4 | ECSF_3660 | -
Lysophospholipase L1 (2-acylglycerophosphotidate, n-C18:0) (periplasm) | 1-octadecanoyl-sn-glycerol 3-phosphate + H2O -> Glycerol 3-phosphate + H+ + Octadecanoate (n-C18:0) | periplasm | 3.1.1.5 | ECSF_0459 | -
Phospholipase A2 (phosphatidylglycerol, n-C18:0) (periplasm) | H2O + Phosphatidylglycerol (dioctadecanoyl, n-C18:0) -> 1-Acyl-sn-glycero-3-phosphoglycerol (n-C18:0) + H+ + Octadecanoate (n-C18:0) | periplasm | - | ECSF_3660 | -
Lysophospholipase L1 (2-acylglycerophosphoglycerol, n-C18:0) (periplasm) | 1-Acyl-sn-glycero-3-phosphoglycerol (n-C18:0) + H2O -> Glycerophosphoglycerol + H+ + Octadecanoate (n-C18:0) | periplasm | - | ECSF_0459 | -
Phospholipase A1 (phosphatidylglycerol, n-C18:0) (periplasm) | H2O + Phosphatidylglycerol (dioctadecanoyl, n-C18:0) -> 2-Acyl-sn-glycero-3-phosphoglycerol (n-C18:0) + H+ + Octadecanoate (n-C18:0) | periplasm | - | ECSF_3660 | -
Cardiolipin synthase (periplasmic, n-C18:1) | 2 Phosphatidylglycerol (dioctadec-11-enoyl, n-C18:1) <-> Cardiolipin (tetraoctadec-11-enoyl, n-C18:1) + Glycerol | periplasm | - | ECSF_0715 or ECSF_1230 | -
Cardiolipin hydrolase (periplasm, n-C18:1) | Cardiolipin (tetraoctadec-11-enoyl, n-C18:1) + H2O -> H+ + 1,2-dioctadec-11-enoyl-sn-glycerol 3-phosphate + Phosphatidylglycerol (dioctadec-11-enoyl, n-C18:1) | periplasm | - | - | -
Phosphatidate phosphatase (periplasmic, n-C18:1) | H2O + 1,2-dioctadec-11-enoyl-sn-glycerol 3-phosphate -> 1,2-Diacyl-sn-glycerol (dioctadec-11-enoyl, n-C18:1) + Phosphate | periplasm | - | ECSF_1260 | -
Phospholipase A1 (phosphatidate, n-C18:1) (periplasm) | H2O + 1,2-dioctadec-11-enoyl-sn-glycerol 3-phosphate -> 2-octadec-11-enoyl-sn-glycerol 3-phosphate + Octadecenoate (n-C18:1) | periplasm | - | ECSF_3660 | -
Phospholipase A2 (phosphatidate, n-C18:1) (periplasm) | H2O + 1,2-dioctadec-11-enoyl-sn-glycerol 3-phosphate -> 1-octadec-11-enoyl-sn-glycerol 3-phosphate + H+ + Octadecenoate (n-C18:1) | periplasm | - | ECSF_3660 | -
Lysophospholipase L1 (2-acylglycerophosphotidate, n-C18:1) (periplasm) | 1-octadec-11-enoyl-sn-glycerol 3-phosphate + H2O -> Glycerol 3-phosphate + H+ + Octadecenoate (n-C18:1) | periplasm | - | ECSF_0459 | -
Phospholipase A2 (phosphatidylglycerol, n-C18:1) (periplasm) | H2O + Phosphatidylglycerol (dioctadec-11-enoyl, n-C18:1) -> 1-Acyl-sn-glycero-3-phosphoglycerol (n-C18:1) + H+ + Octadecenoate (n-C18:1) | periplasm | - | ECSF_3660 | -
Lysophospholipase L1 (2-acylglycerophosphoglycerol, n-C18:1) (periplasm) | 1-Acyl-sn-glycero-3-phosphoglycerol (n-C18:1) + H2O -> Glycerophosphoglycerol + H+ + Octadecenoate (n-C18:1) | periplasm | - | ECSF_0459 | -
Phospholipase A1 (phosphatidylglycerol, n-C18:1) (periplasm) | H2O + Phosphatidylglycerol (dioctadec-11-enoyl, n-C18:1) -> 2-Acyl-sn-glycero-3-phosphoglycerol (n-C18:1) + H+ + Octadecenoate (n-C18:1) | periplasm | - | ECSF_3660 | -
Phospholipase A1 (phosphatidylglycerol, n-C14:1) (periplasm) | H2O + Phosphatidylglycerol (ditetradec-7-enoyl, n-C14:1) -> 2-Acyl-sn-glycero-3-phosphoglycerol (n-C14:1) + H+ + Tetradecenoate (n-C14:1) | periplasm | - | ECSF_3660 | -
Phosphatidylglycerol phosphate phosphatase (periplasm, n-C16:0) | H2O + Phosphatidylglycerophosphate (dihexadecanoyl, n-C16:0) -> Phosphatidylglycerol (dihexadecanoyl, n-C16:0) + Phosphate | periplasm | 3.1.3.27 | ECSF_0378 or ECSF_1260 | -
Phosphatidylglycerol phosphate phosphatase (periplasm, n-C16:1) | H2O + Phosphatidylglycerophosphate (dihexadec-9-enoyl, n-C16:1) -> Phosphatidylglycerol (dihexadec-9-enoyl, n-C16:1) + Phosphate | periplasm | 3.1.3.27 | ECSF_0378 or ECSF_1260 | -
Phosphatidylglycerol phosphate phosphatase (periplasm, n-C18:0) | H2O + Phosphatidylglycerophosphate (dioctadecanoyl, n-C18:0) -> Phosphatidylglycerol (dioctadecanoyl, n-C18:0) + Phosphate | periplasm | 3.1.3.27 | ECSF_0378 or ECSF_1260 | -
Phosphatidylglycerol phosphate phosphatase (periplasm, n-C18:1) | H2O + Phosphatidylglycerophosphate (dioctadec-11-enoyl, n-C18:1) -> Phosphatidylglycerol (dioctadec-11-enoyl, n-C18:1) + Phosphate | periplasm | 3.1.3.27 | ECSF_0378 or ECSF_1260 | -
Phosphatidylglycerol phosphate phosphatase (periplasm, n-C14:0) | H2O + Phosphatidylglycerophosphate (didodecanoyl, n-C12:0) -> Phosphatidylglycerol (didodecanoyl, n-C12:0) + Phosphate | periplasm | 3.1.3.27 | ECSF_0378 or ECSF_1260 | -
Phospholipase A1 (phosphatidylethanolamine, n-C12:0) (periplasm) | H2O + Phosphatidylethanolamine (didodecanoyl, n-C12:0) -> 2-Acyl-sn-glycero-3-phosphoethanolamine (n-C12:0) + Dodecanoate (n-C12:0) + H+ | periplasm | - | ECSF_3660 | -
Phospholipase A1 (phosphatidylethanolamine, n-C14:0) (periplasm) | H2O + Phosphatidylethanolamine (ditetradecanoyl, n-C14:0) -> 2-Acyl-sn-glycero-3-phosphoethanolamine (n-C14:0) + H+ + Tetradecanoate (n-C14:0) | periplasm | - | ECSF_3660 | -
Phospholipase A1 (phosphatidylethanolamine, n-C14:1) (periplasm) | H2O + Phosphatidylethanolamine (ditetradec-7-enoyl, n-C14:1) -> 2-Acyl-sn-glycero-3-phosphoethanolamine (n-C14:1) + H+ + Tetradecenoate (n-C14:1) | periplasm | - | ECSF_3660 | -
Phosphatidylglycerol phosphate phosphatase (periplasm, n-C14:0) | H2O + Phosphatidylglycerophosphate (ditetradecanoyl, n-C14:0) -> Phosphatidylglycerol (ditetradecanoyl, n-C14:0) + Phosphate | periplasm | - | ECSF_0378 or ECSF_1260 | -
Phospholipase A2 (phosphatidylethanolamine, n-C18:0) (periplasm) | H2O + Phosphatidylethanolamine (dioctadecanoyl, n-C18:0) -> 1-Acyl-sn-glycero-3-phosphoethanolamine (n-C18:0) + H+ + Octadecanoate (n-C18:0) | periplasm | - | ECSF_3660 | -
Lysophospholipase L1 (2-acylglycerophosphoethanolamine, n-C18:0) (periplasm) | 1-Acyl-sn-glycero-3-phosphoethanolamine (n-C18:0) + H2O -> Sn-Glycero-3-phosphoethanolamine + H+ + Octadecanoate (n-C18:0) | periplasm | - | ECSF_0459 | -
Glycerophosphodiester phosphodiesterase (Glycerophosphoethanolamine) | Sn-Glycero-3-phosphoethanolamine + H2O -> Ethanolamine + Glycerol 3-phosphate + H+ | periplasm | 3.1.4.46, 3.1.4.2 | ECSF_2119 | -
Phospholipase A2 (phosphatidylethanolamine, n-C18:1) (periplasm) | H2O + Phosphatidylethanolamine (dioctadec-11-enoyl, n-C18:1) -> 1-Acyl-sn-glycero-3-phosphoethanolamine (n-C18:1) + H+ + Octadecenoate (n-C18:1) | periplasm | - | ECSF_3660 | -
Lysophospholipase L1 (2-acylglycerophosphoethanolamine, n-C18:1) (periplasm) | 1-Acyl-sn-glycero-3-phosphoethanolamine (n-C18:1) + H2O -> Sn-Glycero-3-phosphoethanolamine + H+ + Octadecenoate (n-C18:1) | periplasm | - | ECSF_0459 | -
Phospholipase A1 (phosphatidylethanolamine, n-C16:0) (periplasm) | H2O + Phosphatidylethanolamine (dihexadecanoyl, n-C16:0) -> 2-Acyl-sn-glycero-3-phosphoethanolamine (n-C16:0) + H+ + Hexadecanoate (n-C16:0) | periplasm | 3.1.1.32 | ECSF_3660 | -
Phospholipase A1 (phosphatidylethanolamine, n-C16:1) (periplasm) | H2O + Phosphatidylethanolamine (dihexadec-9enoyl, n-C16:1) -> 2-Acyl-sn-glycero-3-phosphoethanolamine (n-C16:1) + H+ + Hexadecenoate (n-C16:1) | periplasm | - | ECSF_3660 | -
Phospholipase A1 (phosphatidylethanolamine, n-C18:0) (periplasm) | H2O + Phosphatidylethanolamine (dioctadecanoyl, n-C18:0) -> 2-Acyl-sn-glycero-3-phosphoethanolamine (n-C18:0) + H+ + Octadecanoate (n-C18:0) | periplasm | 3.1.1.32 | ECSF_3660 | -
Phospholipase A1 (phosphatidylethanolamine, n-C18:1) (periplasm) | H2O + Phosphatidylethanolamine (dioctadec-11-enoyl, n-C18:1) -> 2-Acyl-sn-glycero-3-phosphoethanolamine (n-C18:1) + H+ + Octadecenoate (n-C18:1) | periplasm | - | ECSF_3660 | -
Phospholipase A2 (phosphatidylethanolamine, n-C12:0) (periplasm) | H2O + Phosphatidylethanolamine (didodecanoyl, n-C12:0) -> 1-Acyl-sn-glycero-3-phosphoethanolamine (n-C12:0) + Dodecanoate (n-C12:0) + H+ | periplasm | - | ECSF_3660 | -
Lysophospholipase L1 (2-acylglycerophosphoethanolamine, n-C12:0) (periplasm) | 1-Acyl-sn-glycero-3-phosphoethanolamine (n-C12:0) + H2O -> Dodecanoate (n-C12:0) + Sn-Glycero-3-phosphoethanolamine + H+ | periplasm | - | ECSF_0459 | -
Phospholipase A2 (phosphatidylethanolamine, n-C14:0) (periplasm) | H2O + Phosphatidylethanolamine (ditetradecanoyl, n-C14:0) -> 1-Acyl-sn-glycero-3-phosphoethanolamine (n-C14:0) + H+ + Tetradecanoate (n-C14:0) | periplasm | - | ECSF_3660 | -
Lysophospholipase L1 (2-acylglycerophosphoethanolamine, n-C14:0) (periplasm) | 1-Acyl-sn-glycero-3-phosphoethanolamine (n-C14:0) + H2O -> Sn-Glycero-3-phosphoethanolamine + H+ + Tetradecanoate (n-C14:0) | periplasm | - | ECSF_0459 | -
Phospholipase A2 (phosphatidylethanolamine, n-C14:1) (periplasm) | H2O + Phosphatidylethanolamine (ditetradec-7-enoyl, n-C14:1) -> 1-Acyl-sn-glycero-3-phosphoethanolamine (n-C14:1) + H+ + Tetradecenoate (n-C14:1) | periplasm | - | ECSF_3660 | -
Lysophospholipase L1 (2-acylglycerophosphoethanolamine, n-C14:1) (periplasm) | 1-Acyl-sn-glycero-3-phosphoethanolamine (n-C14:1) + H2O -> Sn-Glycero-3-phosphoethanolamine + H+ + Tetradecenoate (n-C14:1) | periplasm | - | ECSF_0459 | -
Phospholipase A2 (phosphatidylethanolamine, n-C16:0) (periplasm) | H2O + Phosphatidylethanolamine (dihexadecanoyl, n-C16:0) -> 1-Acyl-sn-glycero-3-phosphoethanolamine (n-C16:0) + H+ + Hexadecanoate (n-C16:0) | periplasm | - | ECSF_3660 | -
Lysophospholipase L1 (2-acylglycerophosphoethanolamine, n-C16:0) (periplasm) | 1-Acyl-sn-glycero-3-phosphoethanolamine (n-C16:0) + H2O -> Sn-Glycero-3-phosphoethanolamine + H+ + Hexadecanoate (n-C16:0) | periplasm | - | ECSF_0459 | -
Phospholipase A2 (phosphatidylethanolamine, n-C16:1) (periplasm) | H2O + Phosphatidylethanolamine (dihexadec-9enoyl, n-C16:1) -> 1-Acyl-sn-glycero-3-phosphoethanolamine (n-C16:1) + H+ + Hexadecenoate (n-C16:1) | periplasm | - | ECSF_3660 | -
Lysophospholipase L1 (2-acylglycerophosphoethanolamine, n-C16:1) (periplasm) | 1-Acyl-sn-glycero-3-phosphoethanolamine (n-C16:1) + H2O -> Sn-Glycero-3-phosphoethanolamine + H+ + Hexadecenoate (n-C16:1) | periplasm | - | ECSF_0459 | -

Subsystem: Glycerophospholipid Metabolism